Metal-driven orchestration of a synergistic dual-death program targeting the SLC7A11 axis
Disulfidptosis vs. Ferroptosis: A Comprehensive Review of SLC7A11-Mediated Metal Dyshomeostasis and Cell Death. Iogann Tolbatov, et al. Biomolecules. 2026 May;16(5). PMC13205066, F3

Metal-driven orchestration of a synergistic dual-death program targeting the SLC7A11 axis. The schematic illustrates the therapeutic exploitation of the SLC7A11 metabolic vulnerability using a multifunctional metal-based nanoadjuvant. Upon endocytosis and intracellular release, the metallic components (Fe2+, Mn2+, and Cu2+) trigger a three-pronged biochemical assault. (Top) The ferroptosis axis: Fe2+ catalyzes the Fenton reaction, driving lipid peroxidation (LPO) of the PUFA bilayer, ultimately resulting in membrane integrity failure. (Center) The cascade stress hub: Mn2+ amplifies the lethal environment by generating sustained oxidative stress, which feeds into the LPO pathway and leads to systemic antioxidant pool exhaustion. (Bottom) The disulfidptosis axis: Cu2+ overload acts as a metabolic “off-switch” by inhibiting G6PD, the rate-limiting enzyme of the PPP. The resulting precipitous drop in intracellular NADPH levels prevents the reduction of imported cystine, inducing acute disulfide stress and catastrophic cytoskeletal detriment. The convergence of these mechanisms ensures the irreversible execution of an integrated dual-death program
